Data on one enzyme class from the literature (BRENDA)
Reaction: (R)-mandelonitrile + O2 = benzoyl cyanide + H2O2

Substrates and products:
- (3E,5E)-2-hydroxydeca-3,5-dienenitrile + O2 -> (3E,5E)-2-oxodeca-3,5-dienenitrile + H2O2 (10% of the activity with (R)-mandelonitrile); Chamberlinius hualienensis [Ishida 2016]
- (E)-2-hydroxy-4-phenylbut-3-enenitrile + O2 -> (3E)-2-oxo-4-phenylbut-3-enenitrile + H2O2 (29% of the activity with (R)-mandelonitrile); Chamberlinius hualienensis [Ishida 2016]
- (R)-mandelonitrile + O2 -> benzoyl cyanide + H2O2 (product: enzyme stoichiometrically catalyzes oxygen consumption and synthesis of benzoyl cyanide and hydrogen peroxide from mandelonitrile); Chamberlinius hualienensis [Ishida 2016]
- (R,S)-mandelonitrile + O2 -> benzoyl cyanide + H2O2; Chamberlinius hualienensis [Ishida 2016]
- 2-(3-bromophenyl)-2-hydroxyacetonitrile + O2 -> (3-bromophenyl)(oxo)acetonitrile + H2O2 (22% of the activity with (R)-mandelonitrile); Chamberlinius hualienensis [Ishida 2016]
- 2-hydroxy-2-(2-methoxyphenyl)acetonitrile + O2 -> (2-methoxyphenyl)(oxo)acetonitrile + H2O2 (17% of the activity with (R)-mandelonitrile); Chamberlinius hualienensis [Ishida 2016]

Cofactors:
- FAD (sequence contains a FAD binding motif in the T22-S62 region); Chamberlinius hualienensis [Ishida 2016]

Metals and ions:
- ferric chloride (1 mM, 124% of initial activity); Chamberlinius hualienensis [Ishida 2016]

Inhibitors (-):
- 8-hydroxyquinoline (1 mM, 56% residual activity); Chamberlinius hualienensis [Ishida 2016]
- potassium cyanide (1 mM, 12.7% residual activity); Chamberlinius hualienensis [Ishida 2016]
- Sodium azide (1 mM, 28.6% residual activity); Chamberlinius hualienensis [Ishida 2016]

KM:
- 2.1 mM for (R,S)-mandelonitrile (pH 5.0, 25°C); Chamberlinius hualienensis [Ishida 2016]

Function:
- physiological function (the enzyme stoichiometrically catalyzes oxygen consumption and synthesis of benzoyl cyanide and hydrogen peroxide from mandelonitrile. The enzymatic activity is suppressed at a blood pH of 7, and the enzyme is segregated by membranes of defensive sacs from its substrate mandelonitrile which has a pH of 4.6, the optimum pH for ChuaMOX activity. Strong body muscle contractions are necessary for de novo synthesis of benzoyl cyanide); Chamberlinius hualienensis [Ishida 2016]

Source tissue:
- blood; Chamberlinius hualienensis [Ishida 2016]

Post-translational modification:
- glycoprotein (sequence contains six predicted N-glycosylation sites at resiudes N57, N79, N94, N149, N406, and N491); Chamberlinius hualienensis [Ishida 2016]

Subunits:
- monomer (1 * 67000, SDS-PAGE, 1 * 62818, calculated); Chamberlinius hualienensis [Ishida 2016]

Molecular weight:
- 65000 Da (gel filtration); Chamberlinius hualienensis [Ishida 2016]
- 67000 Da; Chamberlinius hualienensis [Ishida 2016]

pH optimum:
- 4-4.5; Chamberlinius hualienensis [Ishida 2016]

pH range:
- 3.5 (80% of maximum activity); Chamberlinius hualienensis [Ishida 2016]
- 5 (80% of maximum activity); Chamberlinius hualienensis [Ishida 2016]

Temperature optimum:
- 35 °C; Chamberlinius hualienensis [Ishida 2016]

Temperature range:
- 30 °C (90% of maximum activity); Chamberlinius hualienensis [Ishida 2016]
- 40 °C (90% of maximum activity); Chamberlinius hualienensis [Ishida 2016]

pI:
- 6.3 (calculated); Chamberlinius hualienensis [Ishida 2016]

pH stability:
- 8 (25-50 °C, 1 h, 80% residual activity); Chamberlinius hualienensis [Ishida 2016]

Thermal stability:
- 70 °C (1 h, complete loss of activity); Chamberlinius hualienensis [Ishida 2016]

Enzyme: EC 1.1.3.49: (R)-mandelonitrile oxidase.
Class: Oxidoreductases > Acting on the CH-OH group of donors > With oxygen as acceptor
Synonyms: ChuaMOX
Protein:
- A0A173MZJ8; Chamberlinius hualienensis [Ishida 2016]
Names used:
- ChuaMOX; Chamberlinius hualienensis [Ishida 2016]

References:
[Ishida 2016] Ishida, Y; Kuwahara, Y.; Dadashipour, M; Ina, A; Yamaguchi, T; Morita, M.; Ichiki, Y; Asano, Y A sacrificial millipede altruistically protects its swarm using a drone blood enzyme, mandelonitrile oxidase (2016), Sci. Rep., 6, 26998.